Mometasone
Organism: Homo sapiens

Receptors in cell-cell communication lists:
NR3C1 (Glucocorticoid receptor): listed by MetaLinksDB; metabolite binding; score 930; metabolite activation